MNXR196594: reaction in the MetaNetX namespace

Reaction: diphosphate (MNXM11) + Und-PP-[beta-D-GlcNAc-(1->4)]-MurNAc-L-Ala-gamma-D-iGln-(6-N-beta-D-Asn)-L-Lys-D-Ala-D-Ala (MNXM12374) + H(+) (MNXM1) + AMP (MNXM728294) = Und-PP-[beta-D-GlcNAc-(1->4)]-MurNAc-L-Ala-gamma-D-iGln-(6-N-beta-D-Asp)-L-Lys-D-Ala-D-Ala (MNXM1366306) + ATP (MNXM3) + NH4(+) (MNXM729302)
Mass and charge balanced.
EC numbers: 6.3.1

The same reaction in each source database:
- MetaCyc RXN-11338: Und-PP-[beta-D-GlcNAc-(1->4)]-MurNAc-L-Ala-gamma-D-iGln-(6-N-beta-D-Asp)-L-Lys-D-Ala-D-Ala + ammonium + ATP => H+ + Und-PP-[beta-D-GlcNAc-(1->4)]-MurNAc-L-Ala-gamma-D-iGln-(6-N-beta-D-Asn)-L-Lys-D-Ala-D-Ala + AMP + diphosphate
